Ortholog: SLAM family member 8
KEGG ortholog K16853
Symbol: SLAMF8, CD353

Functional classification:
KEGG Orthology (KO) > Brite Hierarchies > Protein families: signaling and cellular processes > CD molecules
CD molecules > Proteins

Genes in model organisms:
Homo sapiens (human): SLAMF8
Mus musculus (house mouse): Slamf8
Rattus norvegicus (rat): Slamf8

References:
Kingsbury GA et al. Cloning, expression, and function of BLAME, a novel member of the CD2 family. J Immunol 166:5675-80 (2001) doi:10.4049/jimmunol.166.9.5675
